Organism: Homo sapiens
Source: DisGeNet, disease

Members (11):
ALDH1A1, ATF6, CPED1, H4C4, HLA-DQB1, KLRC2, KRT73, MSL3B, PRNP, SRD5A3, TUBB2A

Category: Creutzfeldt-Jakob disease